Left side:
- a monoacyl-sn-glycero-3-phosphate [monoacyl-sn-glycerol 3-phosphate(2−)]: CHEBI:77589; formula C4H6O7PR, charge -2; SMILES *OC[C@H](COP(=O)([O-])[O-])O*
- H2O [water]: CHEBI:15377; formula H2O, charge 0; SMILES O
Right side:
- a monoacylglycerol [monoacylglycerol]: CHEBI:17408; formula C4H7O4R, charge 0; SMILES *OCC(CO*)O*
- phosphate [hydrogenphosphate]: CHEBI:43474; formula HO4P, charge -2; SMILES O=P([O-])([O-])O
Reaction SMILES (left to right): *OC[C@H](COP(=O)([O-])[O-])O*.[H]O[H]>>*OCC(CO*)O*.O=P([O-])([O-])O
Status: approved, chemically balanced.

Enzymes curated in Swiss-Prot (13 proteins, 6 organisms):
- Homo sapiens (Human): PLPP1, Phospholipid phosphatase 1 (O14494; physiological direction left-to-right; experimental; PMID:10962286, PMID:9305923, PMID:9607309, PMID:9705349); PLPP3, Phospholipid phosphatase 3 (O14495; physiological direction left-to-right; experimental; PMID:9607309, PMID:9705349); PLPP2, Phospholipid phosphatase 2 (O43688; physiological direction left-to-right; experimental; PMID:9607309, PMID:9705349)
- Mus musculus (Mouse): Plpp1, Phospholipid phosphatase 1 (Q61469; physiological direction left-to-right; experimental; PMID:10359651, PMID:10620492, PMID:10818444); Plpp3, Phospholipid phosphatase 3 (Q99JY8; physiological direction left-to-right; experimental; PMID:12925589); Plpp2, Phospholipid phosphatase 2 (Q9DAX2; physiological direction left-to-right; by similarity)
- Rattus norvegicus (Rat): Plpp1, Phospholipid phosphatase 1 (O08564; physiological direction left-to-right; experimental; PMID:10359651, PMID:8663293); Plpp3, Phospholipid phosphatase 3 (P97544; physiological direction left-to-right; by similarity); Plpp2, Phospholipid phosphatase 2 (Q8K593; physiological direction left-to-right; by similarity)
- Bos taurus (Bovine): PLPP2, Phospholipid phosphatase 2 (Q2HJ61; physiological direction left-to-right; by similarity); PLPP3, Phospholipid phosphatase 3 (Q3SZE3; physiological direction left-to-right; by similarity)
- Cavia porcellus (Guinea pig): PLPP1, Phospholipid phosphatase 1 (O88956; physiological direction left-to-right; by similarity)
- Sus scrofa (Pig): PLPP1, Phospholipid phosphatase 1 (P60588; physiological direction left-to-right; by similarity)

Literature: PMID:9305923

These participants make up RHEA:46736: a monoacyl-sn-glycero-3-phosphate + H2O = a monoacylglycerol + phosphate
General form of 3 reaction(s):
- a 1-acyl-sn-glycero-3-phosphate + H2O = a 1-acyl-sn-glycerol + phosphate (RHEA:33155)
- (9Z)-octadecenoyl-sn-glycero-3-phosphate + H2O = (9Z-octadecenoyl)-glycerol + phosphate (RHEA:50884)
- a 2-acyl-sn-glycerol 3-phosphate + H2O = a 2-acylglycerol + phosphate (RHEA:78071)
